Transport, Endoplasmic Reticular in Plasmodium cynomolgi strain B
Subsystem of iAM_Pc455, a genome-scale metabolic model of Plasmodium cynomolgi strain B. It holds 1 reaction.
The model file names no subsystems; reactions are grouped by the subsystem or pathway that their identifiers have in BiGG, VMH, KEGG or MetaCyc, so a group may be only a fragment of its pathway.

- H+ [cytosol] ⇌ H+ [endoplasmic reticulum]. H transporter, endoplasmic reticulum, no gene assigned. Rhea 34980, 34981; MetaNetX MNXR100765.